Reaction: 4-Coumaroyl-CoA + Sinapyl alcohol <-> Coenzyme A + Sinapyl p-coumarate (SABIO-RK)

Oryza sativa: Acyltransferases (EC 2.3.1), AT4 (Q5JNT2). Source: Identification of grass-specific enzyme that acylates monolignols with p-coumarate (PMID 22267741).
  - 4-Coumaroyl-CoA + Sinapyl alcohol => Sinapyl p-coumarate + Coenzyme A; recombinant; pH 6; concentration(Sinapyl alcohol) 5e-06 to 0.001 M, concentration(unknown compound) 0.001 mg/ml, concentration(4-Coumaroyl-CoA) 0.001 M, Vmax 1.08e-05 ± 3.51e-07 mol s^-1 g^-1, kcat/Km(Sinapyl alcohol) 1.46e+04 M^-1 s^-1, kcat 0.51 s^-1, Km(Sinapyl alcohol) 3.5e-05 ± 5e-06 M
  - 4-Coumaroyl-CoA + Sinapyl alcohol => Coenzyme A + Sinapyl p-coumarate; recombinant; pH 6; kcat/Km(4-Coumaroyl-CoA) 5700 M^-1 s^-1, Km(4-Coumaroyl-CoA) 0.000105 ± 1.2e-05 M, Vmax 1.25e-05 ± 4.17e-07 mol s^-1 g^-1, concentration(unknown compound) 0.001 mg/ml, concentration(4-Coumaroyl-CoA) 1e-05 to 0.001 M, concentration(Sinapyl alcohol) 0.001 M, kcat 0.6 s^-1